Reaction: 1,2-Diacyl-sn-glycerol(16:1(9Z)/14:0) (MNXM1091519) + Phosphatidylethanolamine(16:1(9Z)/18:2(9Z,12Z)) (MNXM1093859) = Triacylglycerol (16:1(9Z)/14:0/18:2(9Z,12Z)) (MNXM1094188) + a 1-acyl-sn-glycero-3-phosphoethanolamine (n-C16:1) (MNXM6601)
Not balanced or not checked.

The same reaction in each source database:
- BiGG: 1-Acyl-sn-glycero-3-phosphoethanolamine (n-C16:1) + Triacylglycerol (16:1(9Z)/14:0/18:2(9Z,12Z)) = 1,2-Diacyl-sn-glycerol(16:1(9Z)/14:0) + Phosphatidylethanolamine(16:1(9Z)/18:2(9Z,12Z))

Names: Phospholipid: diacylglycerol acyltransferase (16:1(9Z)/14:0/18:2(9Z,12Z))

Source identifiers: BiGG PLDAGAT_HDE_MYRS_LNA_PE_11_c
MetaNetX MNXR161445
